Curated chemical-gene interactions, Comparative Toxicogenomics Database
Organism: Xenopus laevis

Interactions in context:
- the compound binds to and results in increased activity of AR.L protein (PMID 33049310)
- the compound binds to and results in increased activity of ESR1.L protein (PMID 33049310)
- the compound binds to and results in increased activity of ESR2.L protein (PMID 33049310)
- the compound binds to and results in increased activity of THRA.L protein (PMID 33049310)

Compound: Omite (MeSH C002771)
